S-sulfanyl-L-cysteinyl-[cysteine desulfurase] (cpd42249) in ModelSEED biochemistry

Consumed in:
- Donor-H2 + S-sulfanyl-L-cysteinyl-[cysteine desulfurase] + [sulfur-carrier protein ThiS]-C-terminal Gly-Gly-AMP <=> AMP + H+ + Sulfur-Acceptors + L-cysteinyl-[cysteine desulfurase] + [sulfur-carrier protein ThiS]-C-terminal Gly-NH-CH2-C(O)SH (rxn51710)
- Donor-H2 + S-sulfanyl-L-cysteinyl-[cysteine desulfurase] + [molybdopterin-synthase sulfur-carrier protein]-C-terminal Gly-Gly-AMP <=> AMP + H+ + Sulfur-Acceptors + L-cysteinyl-[cysteine desulfurase] + [molybdopterin-synthase sulfur-carrier protein]-C-terminal Gly-NH-CH2-C(O)SH (rxn52658)
- ATP + Donor-H2 + cytidine(32) in tRNA + S-sulfanyl-L-cysteinyl-[cysteine desulfurase] <=> PPi + AMP + H+ + Sulfur-Acceptors + L-cysteinyl-[cysteine desulfurase] + 2-thiocytidine(32) in tRNA (rxn54208)